Possible Homo sapiens genes, matched automatically to the figure's text: CSPP1, ENPP4, MYZAP, IL11, CREB1, CA13, WDR35, DRD2

Caption: Ingenuity pathway network analysis of differentially expressed miRNAs. Depicting relationships among differentially expressed miRNAs in prostate cancer tissue compared with adjacent benign tissue (fold change ≥ 2, P< 0.05, virus miRNAs were excluded). Intensity of the red color indicates the degree of up-regulation. Intensity of the green color indicates the degree of down-regulation. Nodes are displayed using various shapes that represent the functional class of the gene product. Edges are displayed with various labels that describe the nature of relationship between the nodes: ___ represents direct relationship; ------- represents indirect relationship; →represents acts on.
Paper: Global analysis of the differentially expressed miRNAs of prostate cancer in Chinese patients. Hui-chan He, et al. BMC Genomics. 2013;14:757-757. PMC4008360, Figure 3
Pathway figure: Ingenuity pathway network analysis of differentially expressed miRNAs
